STILBENE, COUMARINE AND LIGNIN SYNTHESIS in Cricetulus griseus
Subsystem of iCHOv1, a genome-scale metabolic model of Cricetulus griseus. It holds 2 reactions.

- Cis-beta-D-Glucosyl-2-hydroxycinnamate + H2O → Cis-2-Hydroxy cinnamate + D-Glucose + H+ in the cytosol. Beta-D-Glucosyl-2-coumarinate glucohydrolase (EC 3.2.1.21), no gene assigned. KEGG R04998; MetaNetX MNXR96231.
- 2 Trans 4 Hydroxycinnamate + O2 → 2 3,4-Dihydroxy-trans-cinnamate in the cytosol. 4-Coumarate:oxygen oxidoreductase, no gene assigned. MetaNetX MNXR104663.